MNXR165103: reaction in the MetaNetX namespace

Reaction: isovaleronitrile + a reduced flavin + O2 = an oxidized flavin + (R)-2-hydroxy-3-methybutanenitrile + H2O
Not balanced or not checked.
Compounds:
- isovaleronitrile (MNXM168035; chebi:180667), C5H9N, charge 0, SMILES CC(C)CC#N
- a reduced flavin (MNXM728238; chebi:62787), C12H11N4O2*, charge 0, SMILES [*]N1C2=CC(C)=C(C)C=C2NC2=C1NC(=O)NC2=O
- O2 (MNXM735438; chebi:15379), O2, charge 0, SMILES O=O
- an oxidized flavin (MNXM729100; chebi:60531), C12H8N4O2*, charge -1, SMILES [*]N1C2=CC(C)=C(C)C=C2N=C2C(=O)[N-]C(=O)N=C21
- (R)-2-hydroxy-3-methybutanenitrile (MNXM819516; metacycM:CPD-22476), C5H9NO, charge 0, SMILES CC(C)[C@@H](O)C#N
- H2O (WATER; mnx:WATER), H2O, charge 0, SMILES [H]O[H]

The same reaction in each source database:
- MetaCyc RXN-20856: isovaleronitrile + a reduced [NADPH-hemoprotein reductase] + dioxygen => (R)-2-hydroxy-3-methybutanenitrile + an oxidized [NADPH-hemoprotein reductase] + H2O
